Impdh1 (MGI:MGI:96567)
GO-CAM causal activity model. Organism: Mus musculus.

Annotated activities:
- Impdh1 has IMP dehydrogenase activity [direct assay: PMID 12944494]
- Impdh1 acts causally upstream of or within lymphocyte proliferation [mutant phenotype: PMID 12944494]
- Impdh1 acts causally upstream of or within purine nucleotide biosynthetic process [mutant phenotype: PMID 12944494]